A compound

Properties
Formula: C3H4N2O4
Exact mass: 132.0171
Mol weight: 132.07

Reactions
(S)-Ureidoglycolate + NAD+ <=> this compound + NADH + H+ (R02935, EC 1.1.1.154, 1.1.1.350)
(S)-Ureidoglycolate + NADP+ <=> this compound + NADPH + H+ (R02936, EC 1.1.1.154)
Carbamoyl phosphate + Oxamate <=> Orthophosphate + this compound (R02937, EC 2.1.3.5)
(S)-Ureidoglycine + Glyoxylate <=> Glycine + this compound (R10908, EC 2.6.1.112)

Pathways
Purine metabolism (map00230)
Metabolic pathways (map01100)
Microbial metabolism in diverse environments (map01120)

The compound described above: Oxalureate
KEGG compound C00802
Also called: Oxaluric acid; Monooxalylurea; Oxalurate; N-Carbamoyl-2-oxoglycine

Cross-references
CAS: 585-05-7
PubChem: 4060
KNApSAcK: C00007463
NIKKAJI: J2.677H
